Cyanidin 3-(6-p-caffeoyl)glucoside
KEGG compound C16369

Properties:
  Formula: C30H27O14
  Exact mass: 611.1401
  Mol weight: 611.52

Reactions:
  Cyanidin 3-O-glucoside + Caffeoyl-CoA <=> Cyanidin 3-(6-p-caffeoyl)glucoside + CoA (R07928, EC 2.3.1.215)

Pathways:
  Anthocyanin biosynthesis (map00942)

Classification:
  Lipids > PK  Polyketides > PK12 Flavonoids > PK1201 Anthocyanidins
  Phytochemical compounds > Flavonoids > Flavonoids > Anthocyanidins and anthocyanins
  Glycosides > O-glycosides > Anthocyanin glycosides > Glycosylated cyanidin

Cross-references:
  PubChem: 47205677
  LIPIDMAPS: LMPK12010140
  KNApSAcK: C00006801
  NIKKAJI: J2.802.462B
